Organism: Streptococcus pneumoniae (strain CGSP14)

Sub-pathway: NAD(+) from deamido-NAD(+) (ammonia route)
Step 1 of 1: NH(3)-dependent NAD(+) synthetase, gene nadE (SPCG_1407), UniProt B2IQN8, EC 6.3.1.5
  deamido-NAD(+) + NH4(+) + ATP = AMP + diphosphate + NAD(+) + H(+) [RHEA:21188]
  Function: Catalyzes the ATP-dependent amidation of deamido-NAD to form NAD. Uses ammonia as a nitrogen source.
  Evidence for the pathway: by sequence model

Pathway: NAD(+) biosynthesis (cofactor biosynthesis) in Streptococcus pneumoniae (strain CGSP14).
